A KEGG ortholog group

Pathways:
MAPK signaling pathway - yeast (map04011)
Cell cycle - yeast (map04111)

The ortholog described above: G1/S-specific cyclin CLN1
KEGG ortholog K12760
Symbol: CLN1

Genes in model organisms:
Saccharomyces cerevisiae (budding yeast): CLN1

Cross-references:
COG: COG5024

References:
Purnapatre K et al. The CLN3/SWI6/CLN2 pathway and SNF1 act sequentially to regulate meiotic initiation in Saccharomyces cerevisiae. Genes Cells 7:675-91 (2002) doi:10.1046/j.1365-2443.2002.00551.x
Skotheim JM et al. Positive feedback of G1 cyclins ensures coherent cell cycle entry. Nature 454:291-6 (2008) doi:10.1038/nature07118
